ligand
Organism: Homo sapiens
Source: CellCall, role

Members (279):
1. ADAM17, ADCYAP1, ADIPOQ, AGT, AMH, ANGPT1, ANGPT2, ANGPT4, AREG, AVP, BDNF, BMP2, BMP4, BMP5, BMP6, BMP7, BMP8A, BMP8B, BTC, CCL1, CCL11, CCL13, CCL14, CCL15, CCL16, CCL17, CCL18, CCL19, CCL2, CCL20, CCL21, CCL22, CCL23, CCL24, CCL25, CCL26, CCL27, CCL28, CCL3, CCL3L1, CCL4, CCL4L1, CCL5, CCL7, CCL8, CD40LG, CD48, CGA, CLDN1, CLDN11
2. CLDN14, CLDN16, CLDN18, CLDN19, CLDN2, CLDN3, CLDN5, CNTF, CRH, CSF1, CSF2, CSF3, CSH1, CSH2, CTF1, CX3CL1, CXCL1, CXCL10, CXCL11, CXCL12, CXCL13, CXCL14, CXCL16, CXCL2, CXCL3, CXCL5, CXCL6, CXCL8, CXCL9, DCN, DKK1, DKK2, DKK4, DLL1, DLL3, DLL4, EDA, EDN1, EDN2, EDN3, EFNA1, EFNA2, EFNA3, EFNA4, EFNA5, EFNB1, EFNB2, EFNB3, EGF, EPO
3. EREG, F11R, FASLG, FGF1, FGF10, FGF16, FGF17, FGF18, FGF19, FGF2, FGF20, FGF21, FGF22, FGF23, FGF3, FGF4, FGF5, FGF6, FGF7, FGF8, FGF9, FLT3LG, FSHB, GAS6, GCG, GDF5, GDF6, GDF7, GH1, GH2, GHRH, GHRL, GIP, GNRH1, GNRH2, HBEGF, HGF, IFNA10, IFNA13, IFNA14, IFNA16, IFNA17, IFNA2, IFNA21, IFNA4, IFNA5, IFNA6, IFNA7, IFNA8, IFNB1
4. IFNE, IFNG, IFNK, IFNL1, IFNL2, IFNL3, IFNW1, IGF1, IGF2, IL10, IL11, IL12A, IL12B, IL13, IL15, IL19, IL1A, IL1B, IL2, IL20, IL21, IL22, IL23A, IL24, IL3, IL4, IL5, IL6, IL7, IL9, INHBA, INHBB, INHBC, INHBE, INS, JAG1, JAG2, JAM2, JAM3, KITLG, KNG1, LEP, LFNG, LIF, LTA, LY96, MFNG, NECTIN1, NECTIN2, NECTIN3
5. NECTIN4, NGF, NODAL, NPPA, NPPB, NPPC, NPY, NRG1, NRG2, NRG3, NRG4, NTF3, NTF4, OCLN, OSM, OXT, PDGFA, PDGFB, PDGFC, PDGFD, PF4, PF4V1, PGF, POMC, PPBP, PRL, PTH, PTHLH, RLN1, RLN2, RLN3, RSPO1, RSPO2, RSPO3, RSPO4, SERPINF1, SFRP1, SFRP2, SHH, SOST, SST, TGFA, TGFB1, TGFB2, TGFB3, THPO, TNF, TNFSF10, TNFSF11, TNFSF13B
6. TNFSF14, TSHB, TSLP, VEGFA, VEGFB, VEGFC, VEGFD, VIP, WNT1, WNT10A, WNT10B, WNT11, WNT16, WNT2, WNT2B, WNT3, WNT3A, WNT4, WNT5A, WNT5B, WNT6, WNT7A, WNT7B, WNT8A, WNT8B, WNT9A, WNT9B, XCL1, XCL2